Pathway figure: PERK signaling under virus attack
Paper: Virus-induced ER stress and the unfolded protein response. Lingrui Zhang, et al. Front Plant Sci. 2012;3:293. PMC3531707, F3
Text mining of the figure suggests these Homo sapiens genes: ELF2, ATF4, XBP1

Caption: PERK signaling under virus attack. Upon ER stress such as virus infection, protein kinase PERK oligomerizes in the ER membrane and is activated via trans-autophosphorylation. The activated PERK phosphorylates a subunit of eIF2, which inhibits the exchange factor eIF2B from recycling eIF2 to its active GTP-bound form. In addition, dsRNA-activated protein kinase R (PKR) can also activate this pathway independently of PERK. The resulting reduced activities of eIF2B and the eIF2 complex account for all of the important consequences of PERK activity, such as translation inhibition of most mRNAs, which reduces protein synthesis and lowers ER loading. However, some mRNA such as ATF4 gains a selective advantage for translation via phosphorylated eIF2. ATF4 in turn contributes to the transcriptional activation of CHOP, XBP1, GADD34, and other genes involved oxidative stress and cell death. GADD34 is a regulatory subunit of protein phosphatase (PP) 1 that dephosphorylates eIF2α and recovers the activity of eIF2, constituting a negative feedback loop for regulation of PERK signaling. A constitutive phosphatase CreP also promotes eIF2 dephosphorylation. Viruses such as CMV may directly exploit the negative loop to terminate the PERK signaling pathway, via increasing the expression of ATF4, because the prolonged closure of protein synthesis is harmful to virus infection. Some viruses, such as HSV1 and ASFV, may produce a viral factor, which is homologous to host GADD34, to restore the activity of eIF2 along with PP1. Other viruses such as HCV may encode a viral protein that binds to PERK as a pseudosubstrate and thus, inhibits PERK activation. Finally, viruses such as LCMV may selectively activate the branches of the UPR to favor their replication. At present, no PERK-like pathway has been found in plants.
